MDM2-p53 pathway revisited
The MDM2-p53 pathway revisited. Subhasree Nag, et al. J Biomed Res. 2013 Jul;27(4):254-271. PMC3721034, F2

A: Selective Impact of p53 Modifications. Exemplary post-translational notifications via phosphorylation (P), acetylation (Ac), or ubiquitination (Ub) are depicted, which result in a specific cellular outcome in response to p53 activation and preferential activation of indicated target genes. E4F1 is an atypical ubiquitin ligase that modulates the p53 functions independently of degradation. E4F1-dependent Ub-p53 conjugates are associated with chromatin, and this induces a p53-dependent transcriptional program eliciting cell cycle arrest but not apoptosis. Following ATM activation, 14-3-3-σ is induced, and this causes dephosphorylation of p53 at S-376. HIPK2 induced S46 phosphorylation in p53 is essential for mediating its apoptotic functions. B: p53 contributes to multiple cellular processes in response to various cellular stresses via regulation of downstream targets and/or signaling pathways.

Text mining of the figure suggests these Homo sapiens genes: ATM, E4F1, HIPK2, BAX, SCO2, TIGAR
